Man2b1 (MGI:MGI:107286)
Organism: Mus musculus
Type: Gene Ontology causal activity model

Annotated activities:
- Man2b1 has alpha-mannosidase activity [direct assay: PMID 9355733]
- Man2b1 acts causally upstream of or within learning or memory [mutant phenotype: PMID 16014715]
- Man2b1 acts causally upstream of or within mannose metabolic process [direct assay: PMID 9355733]